Reaction: 1-14:0-2-lysophosphatidylcholine + tetradecanoate = Phosphatidylcholine(14:0/14:0) + H2O
Not balanced or not checked.
Compounds:
- 1-14:0-2-lysophosphatidylcholine (MNXM1091648; biggM:1agpc140)
- tetradecanoate (MNXM314; chebi:30807), C14H27O2, charge -1, SMILES CCCCCCCCCCCCCC(=O)[O-]
- Phosphatidylcholine(14:0/14:0) (MNXM1093702; biggM:pc140)
- H2O (WATER; mnx:WATER), H2O, charge 0, SMILES [H]O[H]

The same reaction in each source database:
- BiGG: H+ + Tetradecanoate (n-C14:0) + 1-14:0-2-lysophosphatidylcholine = H2O H2O + Phosphatidylcholine(14:0/14:0)

Names: Phospholipase A2 (14:0/14:0) (phosphatidylcholine)

Source identifiers: BiGG PLA2PC_MYRS_MYRS_c
MetaNetX MNXR160903
